MNXR130657: carboxypeptidase A

Reaction: Carbobenzoxy-Gly (MNXM163769) + L-phenylalanine (MNXM741664) = Carbobenzoxy-Gly-Phe (MNXM167383) + H2O (WATER)
Not balanced or not checked.
Compounds:
- Carbobenzoxy-Gly (MNXM163769; sabiorkM:26763)
- L-phenylalanine (MNXM741664; chebi:58095), C9H11NO2, charge 0, SMILES [NH3+][C@@H](CC1=CC=CC=C1)C(=O)[O-]
- Carbobenzoxy-Gly-Phe (MNXM167383; sabiorkM:26764)
- H2O (WATER; mnx:WATER), H2O, charge 0, SMILES [H]O[H]
EC numbers: 3.4.17.1 (carboxypeptidase A); 3.4.17.15 (carboxypeptidase A2)

The same reaction in each source database:
- SABIO-RK 11624: H2O + Carbobenzoxy-Gly-Phe = Phenylalanine + Carbobenzoxy-Gly
